Pathway figure: Simplified TGFB pathway leading to p21 expression
Paper: Relevance of Non-Targeted Effects for Radiotherapy and Diagnostic Radiology; A Historical and Conceptual Analysis of Key Players. Carmel Mothersill, et al. Cancers (Basel). 2019 Sep;11(9):1236. PMC6770832, Figure 5
Possible Homo sapiens genes, matched automatically to the figure's text: SMAD5, SMAD1, SMAD2, MAPK1, MAPK3, MAPK12, TP53, SMAD3, SMAD4, SMAD6, MAPK14, MAPK11, MAPK13, TGFBR1, SMAD7, SMAD9, TGFB1

Caption: A simplified TGFβ pathway leading to p21 expression. While p21 can be expressed through different pathways such as these, it is important to quantify which pathways affect p21 expression and activation the most in the RIBE response. This pathway is intrinsically connected to the TNFα, MAPK, and cell cycle pathways as an endpoint for intracellular signalling.
